Eukaryotic cobalamin transport proteins
Organism: Homo sapiens
Source: UniProt family, family

Members (3):
- CBLIF, TCN1, TCN2